Pathway figure: Expanding the Clinical and Molecular Characteristics of PIGT-CDG, a Disorder of Glycosylphosphatidylinositol Anchors
Paper: Expanding the Clinical and Molecular Characteristics of PIGT-CDG, a Disorder of Glycosylphosphatidylinositol Anchors. Christina Lam, et al. Mol Genet Metab. 2015 Jun-Jul;115(2-3):128-140. PMC6341466
Candidate Homo sapiens genes, from OCR of the figure and alias matching: PGAP2, PGAP3, MPPE1, PIGU, PIGV, PIGW, PGAP1, PIGN, PIGO, PIGP, PIGQ, PIGS, PIGA, PIGB, PIGC, GPAA1, SLC6A7, PIGM, DPM2, PIGH, PIGK, PIGT, PIGY, PIGG, PIGF, PIGL, PIGX

Caption: GPI anchor pathway and phenotypic findings of GPI anchor disorders.(a) The 11 steps of mammalian GPI anchor biosynthesis and protein attachment. The genes associated with each step are labeled. Underlined genes have been associated with congenital human disease. Note PIGT in step 10.(b) Summary of the clinical features described in cases of congenital GPI anchor biosynthesis disorders. The most common features are highlighted in blue. * Note that somatic mutations in PIGA and PIGT in hematopoietic stem cells can cause paroxysmal nocturnal hemoglobinuria manifesting with hemolytic anemia, bone marrow failure, thrombosis, and smooth muscle dystonia. This is distinct from the clinical entity caused by germline mutations in these two genes. Additionally, acquired mutations in the GPI transamidase complex subunits have been implicated in human cancers.
